Curated chemical-gene interactions, Comparative Toxicogenomics Database
Organism: Mus musculus

The compound results in increased activity of protein:
- Gpr17 (PMID 18974869)

Interactions in context:
- ALOX5 protein promotes the reaction [Ovalbumin results in increased abundance of the compound] (PMID 12794006)
- zileuton inhibits the reaction [ALOX5 protein promotes the reaction [Ovalbumin results in increased abundance of the compound]] (PMID 12794006)
- the compound inhibits the reaction [Leukotriene D4 binds to CYSLTR1 protein] (PMID 11705452)
- PTGS1 gene mutant form promotes the reaction [Carbon Tetrachloride results in increased abundance of the compound] (PMID 25432964)

Compound: Leukotriene E4 (MeSH D017999)
